# archaeal flagellar protein FlaH
KEGG ortholog K07331
Symbol: flaH

[Pathways]
* Two-component system (map02020)

[Functional classification]
* KEGG Orthology (KO) > Brite Hierarchies > Protein families: signaling and cellular processes > Secretion system
* KEGG Orthology (KO) > Brite Hierarchies > Protein families: signaling and cellular processes > Bacterial motility proteins
* Secretion system > Type II secretion system > Archaeal flagellar protein
* Bacterial motility proteins > Flagellar system > Archaeal flagellar assembly proteins

[Cross-references]
* COG: COG2874
